Organism: Arabidopsis thaliana
Source: ATRM (Arabidopsis Transcriptional Regulatory Map)

Activated targets (1):
- AT2G42840, protodermal factor 1: PMID 11439135

Regulon: ATML1 regulon
Regulator gene: AT4G21750, Homeobox-leucine zipper family protein / lipid-binding START domain-containing protein
